A KEGG ortholog group

Diseases:
* Oral-facial-digital syndrome (H00454)
* Retinitis pigmentosa (H00527)
* Alsahan-Harris syndrome (H02991)

Functional classification:
* KEGG Orthology (KO) > Brite Hierarchies > Protein families: signaling and cellular processes > Cilium and associated proteins
* Cilium and associated proteins > Primary cilia and associated proteins > Other primary cilia associated proteins

The ortholog described above: TBC1 domain family member 32
KEGG ortholog K28444
Symbol: TBC1D32, BROMI

Genes in model organisms:
* Homo sapiens (human): TBC1D32
* Mus musculus (house mouse): Tbc1d32
* Rattus norvegicus (rat): Tbc1d32
* Danio rerio (zebrafish): tbc1d32

References:
* Ko HW et al. Broad-minded links cell cycle-related kinase to cilia assembly and hedgehog signal transduction. Dev Cell 18:237-47 (2010) doi:10.1016/j.devcel.2009.12.014
